Members of one enzyme class:

- Transferred entry: 1.14.14.1 (unspecific monooxygenase)
- Transferred entry: 1.14.16.1 (phenylalanine 4-monooxygenase)
- Deleted entry
- Deleted entry
- Transferred entry: 1.14.13.9 (kynurenine 3-monooxygenase)
- Deleted entry
- Transferred entry: 1.14.15.4 (steroid 11beta-monooxygenase)
- Deleted entry
- Transferred entry: 1.14.14.19 (steroid 17alpha-monooxygenase)
- Deleted entry
- Transferred entry: 1.14.14.16 (steroid 21-monooxygenase)
- Deleted entry
- Transferred entry: 1.14.14.17 (squalene monooxygenase) and 5.4.99.7 (lanosterol synthase)
- Transferred entry: 1.13.11.27 (4-hydroxyphenylpyruvate dioxygenase)

These make up enzyme class EC 1.99.1.-: Oxidoreductases > Other enzymes using O2 as oxidant > Hydroxylases.
